Pathway figure: Illustration of a putative additional molecular mechanism for the ability of the inhibitory T cell signaling proteins CTLA-4 and PD-1 and the GPCR A2AR to diminish T cell activation leading to the enhancement of cancer development
Paper: Can Allosteric Receptor-Protein Interactions in Receptor Complexes Be a Molecular Mechanism Involved in Cancer Immune Therapy?. Dasiel O. Borroto-Escuela, et al. Front Endocrinol (Lausanne). 2019;10:574. PMC6710404, Figure 1
Automatic matches of the figure's words to Homo sapiens gene names (unchecked): PIK3R6, KRIT1, APC, PIK3R5, CD86, CD274, PDCD1LG2, CD80, PIK3CD, PIK3R4, PIK3CA, PIK3CB, MAPK1, PIK3CG, PIK3R3, MAPK3, PDCD1, PTPN11

Caption: Illustration of a putative additional molecular mechanism for the ability of the inhibitory T cell signaling proteins CTLA-4 and PD-1 and the GPCR A2AR to diminish T cell activation leading to the enhancement of cancer development. The immune synapse between the antigen-presenting cell (APC) and T cell is shown. In the left part the accelerator costimulatory signaling protein CD28 in the plasma membrane of the T cell is shown being contacted by its activating protein B7-1linked to the plasma membrane of the APC. It is illustrated that that the inhibitory T cell proteins CTLA-4 and PD-1, activated by its ligands PD-L1 and PD-L2, may both (shown) or separately (not shown) directly contact CD28 to form a putative receptor complex. Through an inhibitory allosteric receptor-receptor interaction, the signaling of the CD28 becomes inhibited involving e.g., inhibition of phosphoinositide 3-kinase (PI3k) activation by CD28. To the right it is illustrated how the ligand bound PD1 may directly allosterically inhibit the T cell receptor (TCR) of the T cell, activated by the peptide bound major histocompatibility complex (pMHC). This may lead to reductions of TCR signaling through putative formation of a TCR-PD-1 complex. In addition, PD-1 L1 and L2 activation may also enhance the activity of protein tyrosine phosphatase 2 (SHP2) causing a reduction of phosphorylation of the TCR contributing to inhibition of TCR signaling. In the center of the immune synapse the adenosine activated adenosine receptor A2AR is proposed to directly interact with the TCR in the plasma membrane of the T cell to bring down its activation by pMHC through allosteric mechanisms. It is known that sustained activation of ERC produces strong T cell activation (). It is therefore possible that in addition to the putative formation of TCR-A2AR heteroreceptor complexes, the A2AR induced activation of the AC-CREB pathway may also counteract the activation of the TCR by blocking sustained activation of ERK. This figure serves to indicate that the molecular mechanisms involve not only integration of the signaling pathways and their modulation of the signaling receptors involving changes in protein phosphorylation but also the allosteric integration in heteroreceptor complexes of the T cell through allosteric receptor-receptor and receptor-protein interactions. The balance of the heteroreceptor complexes with each other in the same T cell may also have a relevant role for the T cell function and help determine the state of the T cells.
